CDCA3 (cell division cycle associated 3)
Signalling relations curated in SPIKE. Organism: Homo sapiens.

Upstream: APC/C-FZR1 inhibits (-) CDCA3 by ubiquitination [Castro 2005, PMID 15678131]
Upstream: NF-Y activates (+) CDCA3 by transcription regulation [Yoshida 2005, PMID 15733861]
Upstream: ATM regulates (effect not stated) CDCA3 by phosphorylation [Matsuoka 2007, PMID 17525332]
Downstream: CDCA3 inhibits (-) WEE1 [Yoshida 2005, PMID 15733861]
Interacts with: CUL1 (IP) [PMID 16189514]; CTDSP1 (IP) [PMID 16189514]; SKP1 (IP) [PMID 16189514, 19159283]; TRAF2 (IP) [PMID 16189514, 16713569]